lipidX-HP (cpd16102) in ModelSEED biochemistry

Formed in:
- H2O + UDP-2-3-hydroxyoctadecanoyl-3(3-hydroxypalmetoyl)glucosamine <=> 2 H+ + UMP + lipidX-HP (rxn10957)
Consumed in:
- lipidX-HP + u2ga-HP <=> UDP + 2 H+ + lipidA-HP (rxn10905)